Organism: Borrelia hermsii (strain HS1 / DAH)

Member: Queuine tRNA-ribosyltransferase, gene tgt (BH0809), UniProt B2S1F3, EC 2.4.2.29
  7-aminomethyl-7-carbaguanine + guanosine(34) in tRNA = 7-aminomethyl-7-carbaguanosine(34) in tRNA + guanine [RHEA:24104]
  Cofactors: Zn(2+)
  Function: Catalyzes the base-exchange of a guanine (G) residue with the queuine precursor 7-aminomethyl-7-deazaguanine (PreQ1) at position 34 (anticodon wobble position) in tRNAs with GU(N) anticodons (tRNA-Asp, -Asn, -His and -Tyr). Catalysis occurs through a double-displacement mechanism. The nucleophile active site attacks the C1' of nucleotide 34 to detach the guanine base from the RNA, forming a covalent enzyme-RNA intermediate. The proton acceptor active site deprotonates the incoming PreQ1, allowing a nucleophilic attack on the C1' of the ribose to form the product. After dissociation, two additional enzymatic reactions on the tRNA convert PreQ1 to queuine (Q), resulting in the hypermodified nucleoside queuosine (7-(((4,5-cis-dihydroxy-2-cyclopenten-1-yl)amino)methyl)-7-deazaguanosine).
  Evidence for the pathway: by sequence model

Pathway: tRNA-queuosine biosynthesis (trna modification) in Borrelia hermsii (strain HS1 / DAH).
